Pathway figure: A model for the alternative routes of transport of Gap1p from the late-Golgi controlled physiologically by nitrogen source, and genetically by SEC13 and PEP12
Paper: Physiological Regulation of Membrane Protein Sorting Late in the Secretory Pathway of Saccharomyces cerevisiae . Kevin J. Roberg, et al. J Cell Biol. 1997 Jun 30;137(7):1469-1482. PMC2137817, F10
Candidate Homo sapiens genes, from OCR of the figure and alias matching: SEC13

Caption: A model for the alternative routes of transport of Gap1p from the late-Golgi controlled physiologically by nitrogen source, and genetically by SEC13 and PEP12. In cells grown on either ammonia or urea, Gap1p is packaged into Golgi-derived vesicles destined for the plasma membrane. On glutamate, or in a sec13-1 mutant, Gap1p is diverted to the vacuole. This model is based on the idea that a specialized class of vesicle carries Gap1p to the plasma membrane and that unregulated permeases and other plasma membrane proteins are transported by a general class of vesicles. Alternatively, loading of Gap1p into general secretory vesicles could be regulated by both Sec13p and in response to the nitrogen source.
